Dysfunction of the ubiquitin-proteasome system in atherosclerotic cardiovascular disease
Dysfunction of the ubiquitin-proteasome system in atherosclerotic cardiovascular disease. Feilong Wang, et al. Am J Cardiovasc Dis. 2015;5(1):83-100. PMC4447079, F3

Compensatory up-regulation of the expression and activity of chaperones and the ubiquitin-proteasome system (UPS) prevents the accumulation of damaged and dysfunctional proteins in vascular cells subjected to the stress of cardiovascular risk factor exposure. The UPS activity also contributes to the classical activation pathway of nuclear factor kappa-B and thereby to inflammation and cell proliferation. With the formation and growth of a metabolically active atherosclerotic plaque, there is further production of misfolded and damaged proteins in the progression phase. Once the classical protein quality mechanisms are overwhelmed and fail, these dysfunctional proteins accumulate (and aggregate) and autophagy remains the final clearance pathway. The accumulating proteins can undergo further oxidation, ubiquitination, and cross-linking. As yet another unique characteristic, beta-pleated sheets can be formed and hence amyloid fibrils via the intermediate steps of pre-amyloid oligomers and protofibrils. In addition to intracellular proteins, proteins in the extracellular matrix can undergo conformational changes. For instance, oxidation and phospholipid hydrolysis of low-density lipoprotein (LDL) produces oxidatively modified and electronegative particles with unfolding of the apolipoprotein components. Recognition of amyloid-like fibrils by CD36 (and conceivably the receptor for advanced glycation end-products) leads to the production of reactive oxygen species, chemokines, and cytokines, which contributes further to the atherosclerotic disease process, including its complication phase. Modified from [].
